Type: protein
Organism: Homo sapiens

Curated causal relations that act on it:
1. Ub:E2 (complex: E2 conjugating enzyme, Ubiquitin) up-regulates the activity of [this protein] by ubiquitination.
  Evidence (PMID 34199813; Homo sapiens): The ubiquitination process is mediated sequentially by three classes of enzymes consisting of a Ub-activating enzyme E1, a Ub-conjugating enzyme E2, and a Ub ligase E3. Ub is first activated by E1 in an adenosine 5′-triphosphate (ATP)-dependent manner t
2. CASP1 (Caspase-1) down-regulates the activity of [this protein] by cleavage at Asp387 (QPPSLVVdSRDAGIC), Asp348 (GTGGLEPdLARGRWA).
  Evidence (PMID 32122970; Homo sapiens, HaCaT II-4 cell): We show that LUBAC interacted with caspase-1 via HOIP and modified its CARD domain with linear polyubiquitin and that depletion of HOIP or Sharpin resulted in heightened caspase-1 activation and cell death in response to inflammasome activation, unlike what is observed in macrophages. Reciprocally, caspase-1, as well as caspase-8, regulated LUBAC activity by proteolytically processing HOIP at Asp-348 and Asp-387 during the execution of cell death.
3. CASP8 (Caspase-8) down-regulates the activity of [this protein] by cleavage at Asp387 (QPPSLVVdSRDAGIC), Asp348 (GTGGLEPdLARGRWA).
  Evidence (PMID 32122970; Homo sapiens, HaCaT II-4 cell): We show that LUBAC interacted with caspase-1 via HOIP and modified its CARD domain with linear polyubiquitin and that depletion of HOIP or Sharpin resulted in heightened caspase-1 activation and cell death in response to inflammasome activation, unlike what is observed in macrophages. Reciprocally, caspase-1, as well as caspase-8, regulated LUBAC activity by proteolytically processing HOIP at Asp-348 and Asp-387 during the execution of cell death.

Regulated entity: RNF31
Identifier: Q96EP0
Protein name: E3 ubiquitin-protein ligase RNF31